A compound

Properties:
- Formula: C27H46O2
- Exact mass: 402.3498
- Mol weight: 402.65

Reactions:
- Cholesterol + Oxygen + NADPH + H+ <=> this compound + NADP+ + H2O (R01453, EC 1.14.13.-)
- this compound + H2O <=> 3beta,5alpha,6beta-Cholestanetriol (R04792, EC 3.3.2.11)

Classification:
- Lipids > ST  Sterol lipids > ST01 Sterols > ST0101 Cholesterol and derivatives

Name of this compound: Cholesterol-5beta,6beta-epoxide
KEGG compound C05418
Also called: 5beta,6beta-Epoxycholestan-3beta-ol; 5,6beta-Epoxy-5beta-cholestan-3beta-ol

Cross-references:
- CAS: 4025-59-6
- PubChem: 7783
- LIPIDMAPS: LMST01010010
- NIKKAJI: J362.555I
